CYP4A11: pathway-derived functional interactions
Reactome functional interaction network. Organism: Homo sapiens.

CYP4A11 is acted on by [expression control] PPARA, PPARD, PPARG.